Caption: Study workflow of S. aureus metabolism. Left: metabolic pathway fluxes were calculated using a first gene expression dataset of S. aureus strain NewHG comparing the wild type to pknB, stp and double-knockout mutants. Validation data (blue boxes) included individual qRT-PCR of selected virulence and metabolic genes and a second gene expression dataset of S. aureus strain NCTC 8325 (global comparison). Right: the glmR/yvcK regulon and the cdaA regulon are important for this. Interactions between these regulatory proteins and PknB involve (i) interactome analysis and validation with published datasets and (ii) operon/regulon model as well as phylogenetic analysis (highly conserved phosphorylation sites and data from other Gram-positive bacteria, including alignment, homology model and phylogenetic tree and model of the riboswitch).
Paper: Staphylococcus aureus Transcriptome Data and Metabolic Modelling Investigate the Interplay of Ser/Thr Kinase PknB, Its Phosphatase Stp, the glmR/yvcK Regulon and the cdaA Operon for Metabolic Adaptation. Chunguang Liang, et al. Microorganisms. 2021 Oct;9(10):2148. PMC8537086, F1
Pathway figure: Staphylococcus aureus Transcriptome Data and Metabolic Modelling Investigate the Interplay of Ser/Thr Kinase PknB, Its Phosphatase Stp, the glmR/yvcK Regulon and the cdaA Operon for Metabolic Adaptation
